Reaction: acetoacetyl-CoA (MNXM1103802) + 2-hydroxybutanoate (MNXM1363880) + 4 H(+) (MNXM1) = 2-Hydroxybutyryl-CoA (MNXM164140) + acetoacetate (MNXM729595)
Mass and charge balanced.
Compounds:
- acetoacetyl-CoA (MNXM1103802; chebi:57286), C25H36N7O18P3S, charge -4, SMILES CC(=O)CC(=O)SCCNC(=O)CCNC(=O)[C@H](O)C(C)(C)COP(=O)([O-])OP(=O)([O-])OC[C@H]1O[C@@H](N2C=NC3=C2N=CN=C3N)[C@H](O)[C@@H]1OP(=O)([O-])[O-]
- 2-hydroxybutanoate (MNXM1363880; chebi:64552), C4H7O3, charge -1, SMILES CCC(O)C(=O)[O-]
- H(+) (MNXM1; mnx:PROTON), H, charge 1, SMILES [H+]
- 2-Hydroxybutyryl-CoA (MNXM164140; sabiorkM:26228), C25H42N7O18P3S, charge 0, SMILES CCC(O)C(=O)SCCN=C(O)CCN=C(O)C(O)C(C)(C)COP(=O)(O)OP(=O)(O)OC[C@H]1O[C@@H](N2C=NC3=C(N)N=CN=C32)[C@H](O)[C@@H]1OP(=O)(O)O
- acetoacetate (MNXM729595; chebi:13705), C4H5O3, charge -1, SMILES CC(=O)CC(=O)[O-]

The same reaction in each source database:
- SABIO-RK: Acetoacetyl-CoA + 2-Hydroxybutyrate = Acetoacetate + 2-Hydroxybutyryl-CoA

Names: butyrate--acetoacetate CoA-transferase
EC numbers: 2.8.3.9 (butyrate--acetoacetate CoA-transferase)
Source identifiers: SABIO-RK 11120
MetaNetX MNXR144332
